Organism: Cryptosporidium parvum Iowa II
Source: Library of Apicomplexan Metabolic Pathways (LAMP)

Enzymes:
- Glutamate-5-semialdehyde dehydrogenase; EC Number: 1.2.1.41; Gene id: cgd7_4940
- Pyrroline-5-carboxylate reductase; EC Number: 1.5.1.2; Gene id: cgd6_3720
- Glutaminyl-peptide cyclotransferase; EC Number: 2.3.2.5; Gene id: cgd1_730
- Hexosephosphate aminotransferase; EC Number: 2.6.1.16; Gene id: cgd1_3730
- Glutamate 5-kinase; EC Number: 2.7.2.11; Gene id: cgd2_2300
- Glutamyl-tRNA synthetase; EC Number: 6.1.1.17; Gene id: cgd8_790
- Glutaminyl-tRNA synthetase; EC Number: 6.1.1.18; Gene id: cgd1_2130
- L-glutamate ammonia ligase; EC Number: 6.3.1.2; Gene id: cgd6_4570
- other listed genes: cgd3_605, cgd3_865
- other listed genes: cgd6_3565, cgd8_4976

The pathway described above is: Glutamate metabolism

Glutamate and glutamine are non-essential amino acids in both Toxoplasma gondii and Plasmodium falciparum as in humans, whereas glutamate is an essential amino acid utilised from host in Cryptosporidium species. This is because the 2-oxoglutarate, the TCA cycle intermediate required for glutamate synthesis cannot be synthesised as the TCA cycle enzymes are missing in most of Cryptosporidium species. Although Cryptosporidium muris possess TCA cycle, the enzymes glutamate dehydrogenase and aspartate transaminase involved in glutamate synthesis are absent in the Cryptosporidum species. The ecological niches of gastric glands of stomach for C. muris and epithelial cells of small intestine for Cryptosporidium parvum and Cryptosporidium hominis provide them with the advantage of their ability to fulfil amino acid requirements from the host. These species possess the enzyme, glutamate-ammonia ligase and therefore can de novo synthesise glutamine. Cryptosporidia possess the capability to de novo synthesise proline from glutamate as in humans and in T. gondii [1]. The genes for all the enzymes involved in this process are present in C. parvum gene models.
List of genes annotated as tRNA-Glu in C. parvum genome
List of genes annotated as tRNA-Gln in C. parvum genome

Sources and fates of metabolites:
- substrate D-Fructose-6P, from Glycolysis
- product Glucosamine-6P, used in Aminosugars metabolism
- substrate L-Proline, from Proline metabolism
